Relations of Homo sapiens LRRC28 in Comparative Toxicogenomics Database, through Pathway Commons
This database curates links between chemicals and genes. Its gene-to-gene pairs are inferred by rule, often only because both genes are linked to the same chemical, so the cited papers may not show a direct effect.

LRRC28 has its expression controlled by NOG [PMID 27188386].
LRRC28 is affected by (-)-epigallocatechin 3-gallate [PMID 22079256]; 17beta-hydroxy-5alpha-androstan-3-one [PMID 16631469]; 5-aza-2'-deoxycytidine [PMID 23300844]; Delta(9)-tetrahydrocannabinol [PMID 18454173]; aflatoxin B1 [PMID 27153756]; all-trans-retinoic acid [PMID 33167477]; bisphenol A [PMID 21932408, 29275510, 30816183, 32528016]; butanal [PMID 26079696]; chromium(6+) [PMID 30690063]; cisplatin [PMID 23300844, 27392435]; copper(II) sulfate [PMID 19549813]; dicrotophos [PMID 28302478]; dorsomorphin [PMID 27188386]; doxorubicin [PMID 29803840]; gemcitabine [PMID 17039268]; perfluorohexanesulfonic acid [PMID 25812627]; perfluorooctane-1-sulfonic acid [PMID 25812627]; phenylmercury acetate [PMID 26272509, 27188386]; potassium chromate [PMID 22079256, 22714537]; temozolomide [PMID 31758290]; vorinostat [PMID 27188386].